# RbsR regulon

Organism: Streptomyces griseus subsp. griseus NBRC 13350
Source: RegPrecise 3
Regulator type: Transcription factor
Regulation mode: repressor
Size: 5 genes in 1 operons
Method: comparative genomics reconstruction; positions are relative to the first gene's start codon

Regulated operons:
- rbsR-rbsA-rbsBC-rbsK-rbsD. Site: CCGTGTAATCGATTCCATGG at -96 (score 6.8). Genes: rbsR (SGR_1097): Transcriptional repressor of ribose utilization, LacI famil; rbsA (SGR_1096): Ribose ABC transporter, ATP-binding protein (TC 3.A.1.2.1); rbsBC (SGR_1095): Ribose ABC transport system, periplasmic ribose-binding protein RbsB (TC 3.A.1.2.1) / Ribose ABC transport system, permease protein RbsC (TC 3.A.1.2.1); rbsK (SGR_1094): Ribokinase (EC 2.7.1.15); rbsD (SGR_1093): D-ribose pyranase (D-ribose mutarotase) (EC 5.5.1.n1).

Biological process: Ribose utilization
Effector: Ribose
Regulator family: LacI
Regulator locus tag: SGR_1097
Regulog: RbsR - Streptomycetaceae
